One subsystem of Genome-scale metabolic model of Staphylococcus epidermidis ATCC 12228 (BioModels MODEL2012220002), a genome-scale metabolic model of Staphylococcus epidermidis ATCC 12228: 537 reactions and 462 genes (part 1 of 4).

1. 2',3'-cyclic-nucleotide phosphodiesterase (UMP) (periplasm), EC 3.1.4.16
   2',3'-Cyclic UMP + H2O → 3'-UMP + H+  (periplasm)
   Genes: NP_765813.1

2. 3'-nucleotidase (UMP) (periplasm), EC 3.1.3.6
   3'-UMP + H2O → Phosphate + Uridine  (periplasm)
   Genes: NP_765813.1

3. 2',3'-cyclic-nucleotide phosphodiesterase (CMP) (periplasm), EC 3.1.4.16
   2',3'-Cyclic CMP + H2O → 3'-cmp + H+  (periplasm)
   Genes: NP_765813.1

4. 3'-nucleotidase (CMP) (periplasm), EC 3.1.3.6
   3'-cmp + H2O → Cytidine + Phosphate  (periplasm)
   Genes: NP_765813.1

5. 2',3'-cyclic-nucleotide phosphodiesterase (AMP) (periplasm), EC 3.1.4.16
   2',3'-Cyclic AMP + H2O → 3'-AMP + H+  (periplasm)
   Genes: NP_765813.1

6. 3'-nucleotidase (AMP) (periplasm), EC 3.1.3.6
   3'-AMP + H2O → Adenosine + Phosphate  (periplasm)
   Genes: NP_765813.1

7. 2',3'-cyclic-nucleotide phosphodiesterase (GMP) (periplasm), EC 3.1.4.16
   2',3'-Cyclic GMP + H2O → 3'-GMP + H+  (periplasm)
   Genes: NP_765813.1

8. 3'-nucleotidase (GMP) (periplasm), EC 3.1.3.6
   3'-GMP + H2O → Guanosine + Phosphate  (periplasm)
   Genes: NP_765813.1

9. 2-dehydro-D-gluconate reductase (NADH)
   H+ + NADH + 2-Dehydro-D-gluconate → D-Gluconate + NAD+  (cytosol)
   Genes: NP_764177.1 or NP_765101.1

10. Gluconokinase, EC 2.7.1.12
   ATP + D-Gluconate → 6-Phospho-D-gluconate + ADP + H+  (cytosol)
   Genes: NP_765600.1

11. Phosphogluconate dehydrogenase, EC 1.1.1.351, 1.1.1.44
   6-Phospho-D-gluconate + NADP+ → CO2 + NADPH + D-Ribulose 5-phosphate  (cytosol)
   Genes: NP_764747.1

12. 3,4-Dihydroxy-2-butanone-4-phosphate synthase, EC 4.1.99.12
   D-Ribulose 5-phosphate → 3,4-dihydroxy-2-butanone 4-phosphate + Formate + H+  (cytosol)
   Genes: NP_764994.1

13. Riboflavin synthase, EC 2.5.1.78, 2.5.1.9
   4-(1-D-Ribitylamino)-5-aminouracil + 3,4-dihydroxy-2-butanone 4-phosphate → 6,7-Dimethyl-8-(1-D-ribityl)lumazine + 2 H2O + Phosphate  (cytosol)
   Genes: NP_764995.1

14. Riboflavin synthase, EC 2.5.1.9
   2 6,7-Dimethyl-8-(1-D-ribityl)lumazine → 4-(1-D-Ribitylamino)-5-aminouracil + Riboflavin  (cytosol)
   Genes: NP_764993.1

15. Riboflavin kinase, EC 2.7.1.26
   ATP + Riboflavin → ADP + FMN + H+  (cytosol)
   Genes: NP_764504.1

16. FMN adenylyltransferase, EC 2.7.7.2
   ATP + FMN + H+ → FAD + Diphosphate  (cytosol)
   Genes: NP_764504.1

17. Formate-tetrahydrofolate ligase, EC 6.3.4.3
   ATP + Formate + 5,6,7,8-Tetrahydrofolate → 10-Formyltetrahydrofolate + ADP + Phosphate  (cytosol)
   Genes: NP_764316.1

18. Phosphoribosylaminoimidazolecarboxamide formyltransferase, EC 2.1.2.3
   10-Formyltetrahydrofolate + 5-Amino-1-(5-Phospho-D-ribosyl)imidazole-4-carboxamide ⇌ 5-Formamido-1-(5-phospho-D-ribosyl)imidazole-4-carboxamide + 5,6,7,8-Tetrahydrofolate  (cytosol)
   Genes: NP_764326.1

19. IMP cyclohydrolase, EC 2.1.2.3, 3.5.4.10
   H2O + IMP ⇌ 5-Formamido-1-(5-phospho-D-ribosyl)imidazole-4-carboxamide  (cytosol)
   Genes: NP_764326.1

20. Dihydrofolate reductase, EC 1.5.1.3
   7,8-Dihydrofolate + H+ + NADPH ⇌ NADP+ + 5,6,7,8-Tetrahydrofolate  (cytosol)
   Genes: NP_764674.1

21. Phosphoribosylglycinamide formyltransferase, EC 2.1.2.2
   10-Formyltetrahydrofolate + N1-(5-Phospho-D-ribosyl)glycinamide ⇌ N2-Formyl-N1-(5-phospho-D-ribosyl)glycinamide + H+ + 5,6,7,8-Tetrahydrofolate  (cytosol)
   Genes: NP_764325.1

22. Phosphoribosylformylglycinamidine synthase, EC 6.3.5.3
   ATP + N2-Formyl-N1-(5-phospho-D-ribosyl)glycinamide + L-Glutamine + H2O → ADP + 2-(Formamido)-N1-(5-phospho-D-ribosyl)acetamidine + L-Glutamate + H+ + Phosphate  (cytosol)
   Genes: NP_764320.1 and NP_764321.1 and NP_764322.1

23. Phosphoribosylaminoimidazole synthase, EC 6.3.3.1
   ATP + 2-(Formamido)-N1-(5-phospho-D-ribosyl)acetamidine → ADP + 5-amino-1-(5-phospho-D-ribosyl)imidazole + H+ + Phosphate  (cytosol)
   Genes: NP_764324.1

24. Phosphoribosylaminoimidazole carboxylase, EC 6.3.4.18
   5-amino-1-(5-phospho-D-ribosyl)imidazole + ATP + Bicarbonate → 5-phosphoribosyl-5-carboxyaminoimidazole + ADP + Phosphate + 2 H+  (cytosol)
   Genes: NP_763927.1 or NP_764318.1

25. Phosphoribosylaminoimidazole carboxylase (mutase rxn), EC 5.4.99.18
   5-phosphoribosyl-5-carboxyaminoimidazole → 5-amino-1-(5-phospho-D-ribosyl)imidazole-4-carboxylate  (cytosol)
   Genes: NP_763927.1 or NP_764317.1

26. Phosphoribosylaminoimidazolesuccinocarboxamide synthase, EC 6.3.2.6
   5-amino-1-(5-phospho-D-ribosyl)imidazole-4-carboxylate + L-Aspartate + ATP → (S)-2-[5-Amino-1-(5-phospho-D-ribosyl)imidazole-4-carboxamido]succinate + ADP + H+ + Phosphate  (cytosol)
   Genes: NP_764319.1

27. Adenylosuccinate lyase, EC 4.3.2.2
   (S)-2-[5-Amino-1-(5-phospho-D-ribosyl)imidazole-4-carboxamido]succinate ⇌ 5-Amino-1-(5-Phospho-D-ribosyl)imidazole-4-carboxamide + Fumarate  (cytosol)
   Genes: NP_765148.1

28. Adenylsuccinate lyase, EC 4.3.2.2
   N6-(1,2-Dicarboxyethyl)-AMP ⇌ AMP + Fumarate  (cytosol)
   Genes: NP_765148.1

29. Fumarase, EC 4.2.1.2
   Fumarate + H2O ⇌ L-Malate  (cytosol)
   Genes: NP_765087.1

30. Malate dehydrogenase (menaquinone 8 as acceptor)
   L-Malate + Menaquinone 8 → Menaquinol 8 + Oxaloacetate  (cytosol)
   Genes: NP_765713.1

31. Nitrate reductase (Menaquinol-8)
   2 H+ [cytosol] + Menaquinol 8 [cytosol] + Nitrate [cytosol] → H2O [cytosol] + Menaquinone 8 [cytosol] + Nitrite [cytosol] + 2 H+ [extracellular space]
   Genes: NP_765527.1 and NP_765528.1 and NP_765529.1 and NP_765530.1

32. Dihydroorotic acid (menaquinone-8)
   (S)-Dihydroorotate + Menaquinone 8 → Menaquinol 8 + Orotate  (cytosol)
   Genes: NP_765687.1

33. Orotate phosphoribosyltransferase, EC 2.4.2.10
   Orotidine 5'-phosphate + Diphosphate ⇌ Orotate + 5-Phospho-alpha-D-ribose 1-diphosphate  (cytosol)
   Genes: NP_764436.1

34. Adenine phosphoribosyltransferase, EC 2.4.2.7, 2.4.2.8
   Adenine + 5-Phospho-alpha-D-ribose 1-diphosphate → AMP + Diphosphate  (cytosol)
   Genes: NP_764872.1

35. Anthranilate phosphoribosyltransferase, EC 2.4.2.18
   Anthranilate + 5-Phospho-alpha-D-ribose 1-diphosphate → Diphosphate + N-(5-Phospho-D-ribosyl)anthranilate  (cytosol)
   Genes: NP_764605.1

36. Phosphoribosylanthranilate isomerase (irreversible), EC 5.3.1.24
   N-(5-Phospho-D-ribosyl)anthranilate → 1-(2-Carboxyphenylamino)-1-deoxy-D-ribulose 5-phosphate  (cytosol)
   Genes: NP_764607.1

37. Indole-3-glycerol-phosphate synthase, EC 4.1.1.48
   1-(2-Carboxyphenylamino)-1-deoxy-D-ribulose 5-phosphate + H+ → C'-(3-Indolyl)-glycerol 3-phosphate + CO2 + H2O  (cytosol)
   Genes: NP_764606.1

38. Tryptophan synthase (indoleglycerol phosphate), EC 4.2.1.20
   C'-(3-Indolyl)-glycerol 3-phosphate + L-Serine → Glyceraldehyde 3-phosphate + H2O + L-Tryptophan  (cytosol)
   Genes: NP_764608.1 and NP_764609.1

39. Fructose-bisphosphate aldolase, EC 4.1.2.13
   D-Fructose 1,6-bisphosphate ⇌ Dihydroxyacetone phosphate + Glyceraldehyde 3-phosphate  (cytosol)
   Genes: NP_765278.1 or NP_765711.1

40. Alkaline phosphatase, EC 3.1.3.-, 3.1.3.1, 3.1.3.2
   Dihydroxyacetone phosphate + H2O → Dihydroxyacetone + Phosphate  (cytosol)
   Genes: NP_765752.1

41. Dihydroxyacetone kinase, EC 2.7.1.29
   ATP + Dihydroxyacetone → ADP + Dihydroxyacetone phosphate + H+  (cytosol)
   Genes: NP_763791.1

42. Tagatose-bisphosphate aldolase, EC 4.1.2.40
   D-Tagatose 1,6-biphosphate ⇌ Dihydroxyacetone phosphate + Glyceraldehyde 3-phosphate  (cytosol)
   Genes: NP_765339.1

43. Triose-phosphate isomerase, EC 5.3.1.1
   Dihydroxyacetone phosphate ⇌ Glyceraldehyde 3-phosphate  (cytosol)
   Genes: NP_764114.1

44. Glyceraldehyde-3-phosphate dehydrogenase, EC 1.2.1.12, 1.2.1.59
   Glyceraldehyde 3-phosphate + NAD+ + Phosphate ⇌ 3-Phospho-D-glyceroyl phosphate + H+ + NADH  (cytosol)
   Genes: NP_764112.1 or NP_764916.1

45. Phosphoglycerate kinase, EC 2.7.2.3
   3-Phospho-D-glycerate + ATP ⇌ 3-Phospho-D-glyceroyl phosphate + ADP  (cytosol)
   Genes: NP_764113.1

46. Transaldolase, EC 2.2.1.2
   Glyceraldehyde 3-phosphate + Sedoheptulose 7-phosphate ⇌ D-Erythrose 4-phosphate + D-Fructose 6-phosphate  (cytosol)
   Genes: NP_765004.1

47. 3-deoxy-D-arabino-heptulosonate 7-phosphate synthetase, EC 2.5.1.54
   D-Erythrose 4-phosphate + H2O + Phosphoenolpyruvate → 2-Dehydro-3-deoxy-D-arabino-heptonate 7-phosphate + Phosphate  (cytosol)
   Genes: NP_764965.1

48. 3-dehydroquinate synthase, EC 4.2.3.4
   2-Dehydro-3-deoxy-D-arabino-heptonate 7-phosphate → 3-Dehydroquinate + Phosphate  (cytosol)
   Genes: NP_764709.1

49. 3-dehydroquinate dehydratase, irreversible, EC 4.2.1.10
   3-Dehydroquinate → 3-Dehydroshikimate + H2O  (cytosol)
   Genes: NP_764147.1

50. Transketolase, EC 2.2.1.1
   D-Erythrose 4-phosphate + D-Xylulose 5-phosphate ⇌ D-Fructose 6-phosphate + Glyceraldehyde 3-phosphate  (cytosol)
   Genes: NP_764580.1

51. Glutamine-fructose-6-phosphate transaminase, EC 2.6.1.16
   D-Fructose 6-phosphate + L-Glutamine → D-Glucosamine 6-phosphate + L-Glutamate  (cytosol)
   Genes: NP_765306.1

52. Glucosamine-6-phosphate deaminase, EC 3.5.99.6
   D-Glucosamine 6-phosphate + H2O → D-Fructose 6-phosphate + Ammonium  (cytosol)
   Genes: NP_763895.1

53. Mannose-6-phosphate isomerase, EC 5.3.1.8
   D-Mannose 6-phosphate ⇌ D-Fructose 6-phosphate  (cytosol)
   Genes: NP_765298.1 or NP_765784.1

54. Glucose-6-phosphate isomerase, EC 5.3.1.9
   D-Glucose 6-phosphate ⇌ D-Fructose 6-phosphate  (cytosol)
   Genes: NP_764213.1

55. Phosphoglucosamine mutase, EC 5.4.2.10
   D-Glucosamine 1-phosphate ⇌ D-Glucosamine 6-phosphate  (cytosol)
   Genes: NP_765307.1

56. N-acetylglutamate synthase, EC 2.3.1.1
   Acetyl-CoA + L-Glutamate → N-Acetyl-L-glutamate + CoA + H+  (cytosol)
   Genes: NP_764766.1

57. Acetylglutamate kinase, EC 2.7.2.8
   N-Acetyl-L-glutamate + ATP → N-Acetyl-L-glutamyl 5-phosphate + ADP  (cytosol)
   Genes: NP_764765.1

58. N-acetyl-g-glutamyl-phosphate reductase, EC 1.2.1.38
   N-Acetyl-L-glutamyl 5-phosphate + H+ + NADPH → N-Acetyl-L-glutamate 5-semialdehyde + NADP+ + Phosphate  (cytosol)
   Genes: NP_764767.1

59. Acetylornithine transaminase, EC 2.6.1.11
   N-Acetyl-L-glutamate 5-semialdehyde + L-Glutamate → N2-Acetyl-L-ornithine + 2-Oxoglutarate  (cytosol)
   Genes: NP_764764.1

60. Ornithine transacetylase, EC 2.3.1.35
   N2-Acetyl-L-ornithine + L-Glutamate → N-Acetyl-L-glutamate + Ornithine  (cytosol)
   Genes: NP_763868.1 or NP_764766.1

61. Ornithine carbamoyltransferase, EC 2.1.3.3
   Carbamoyl phosphate + Ornithine ⇌ L-Citrulline + H+ + Phosphate  (cytosol)
   Genes: NP_763658.1 or NP_763784.1 or NP_765771.1

62. Argininosuccinate synthase, EC 6.3.4.5
   L-Aspartate + ATP + L-Citrulline → AMP + N(omega)-(L-Arginino)succinate + H+ + Diphosphate  (cytosol)
   Genes: NP_764212.1

63. Argininosuccinate lyase, EC 4.3.2.1
   N(omega)-(L-Arginino)succinate → L-Arginine + Fumarate  (cytosol)
   Genes: NP_764211.1

64. Arginine deiminase, EC 3.5.3.6
   L-Arginine + H2O → L-Citrulline + Ammonium  (cytosol)
   Genes: NP_765772.1

65. Arginine deiminase, EC 3.5.3.6
   L-Arginine + H2O → L-Citrulline + Ammonium  (cytosol)
   Genes: NP_763661.1

66. Succinate dehydrogenase, EC 1.3.5.1
   FAD + Succinate ⇌ FADH2 + Fumarate  (cytosol)
   Genes: NP_764395.1 and NP_764396.1 and NP_764397.1

67. Fumarate dependent DHORD, EC 1.3.98.1
   (S)-Dihydroorotate + Fumarate → Orotate + Succinate  (cytosol)
   Genes: NP_765687.1

68. Succinyl-CoA synthetase (ADP-forming), EC 6.2.1.5
   ATP + CoA + Succinate ⇌ ADP + Phosphate + Succinyl-CoA  (cytosol)
   Genes: NP_764478.1 and NP_764479.1

69. Tetrahydrodipicolinate succinylase, EC 2.3.1.117
   H2O + Succinyl-CoA + 2,3,4,5-Tetrahydrodipicolinate → CoA + N-Succinyl-2-L-amino-6-oxoheptanedioate  (cytosol)
   Genes: NP_764632.1

70. Ornithine transaminase, EC 2.6.1.13
   2-Oxoglutarate + Ornithine → L-Glutamate + L-Glutamate 5-semialdehyde  (cytosol)
   Genes: NP_764208.1

71. PUTA3, EC 1.5.1.12, 1.2.1.88
   L-Glutamate 5-semialdehyde + H2O + NAD+ → L-Glutamate + 2 H+ + NADH  (cytosol)
   Genes: NP_765671.1

72. Dihydrofolate synthase, EC 6.3.2.12, 6.3.2.17
   ATP + Dihydropteroate + L-Glutamate → ADP + 7,8-Dihydrofolate + H+ + Phosphate  (cytosol)
   Genes: NP_764893.1

73. Glutamine synthetase, EC 6.3.1.2
   ATP + L-Glutamate + Ammonium → ADP + L-Glutamine + H+ + Phosphate  (cytosol)
   Genes: NP_764542.1

74. Anthranilate synthase, EC 4.1.3.27
   Chorismate + L-Glutamine → Anthranilate + L-Glutamate + H+ + Pyruvate  (cytosol)
   Genes: (NP_764043.1 and NP_764603.1) or (NP_764603.1 and NP_764604.1)

75. Glutamate dehydrogenase  NAD, EC 1.4.1.2, 1.4.1.3, 1.4.1.4
   L-Glutamate + H2O + NAD+ → 2-Oxoglutarate + H+ + NADH + Ammonium  (cytosol)
   Genes: NP_764209.1

76. 4-aminobutyrate transaminase, EC 2.6.1.19
   4-Aminobutanoate + 2-Oxoglutarate → L-Glutamate + Succinic semialdehyde  (cytosol)
   Genes: NP_765703.1

77. Glutamate racemase, EC 5.1.1.3
   D-Glutamate ⇌ L-Glutamate  (cytosol)
   Genes: NP_764398.1

78. Glutamyl-tRNA synthetase, EC 6.1.1.-, 6.1.1.17, 6.1.1.24
   ATP + L-Glutamate + TRNA (Glu) → AMP + L-Glutamyl-tRNA(Glu) + Diphosphate + 2 H+  (cytosol)
   Genes: NP_763845.1

79. Glutamyl-tRNA reductase, EC 1.2.1.70
   L-Glutamyl-tRNA(Glu) + 3 H+ + NADPH → L-Glutamate 1-semialdehyde + NADP+ + TRNA (Glu)  (cytosol)
   Genes: NP_764902.1

80. Glutamate-1-semialdehyde aminotransferase, EC 5.4.3.8
   L-Glutamate 1-semialdehyde → 5-Amino-4-oxopentanoate  (cytosol)
   Genes: NP_764897.1 or NP_765103.1

81. Porphobilinogen synthase, EC 4.2.1.24
   2 5-Amino-4-oxopentanoate → H+ + 2 H2O + Porphobilinogen  (cytosol)
   Genes: NP_764898.1

82. Hydroxymethylbilane synthase, EC 2.5.1.61, 4.3.1.8
   H2O + 4 Porphobilinogen → Hydroxymethylbilane + 4 Ammonium  (cytosol)
   Genes: NP_764900.1

83. Uroporphyrinogen-III synthase, EC 4.2.1.75
   Hydroxymethylbilane → H2O + Uroporphyrinogen III  (cytosol)
   Genes: NP_764899.1

84. Uroporphyrinogen methyltransferase, EC 2.1.1.107
   2 S-Adenosyl-L-methionine + Uroporphyrinogen III → 2 S-Adenosyl-L-homocysteine + Dihydrosirohydrochlorin + H+  (cytosol)
   Genes: NP_765531.1 or NP_765733.1

85. S-adenosylhomocysteine nucleosidase, EC 3.2.2.9
   S-Adenosyl-L-homocysteine + H2O → Adenine + S-Ribosyl-L-homocysteine  (cytosol)
   Genes: NP_764840.1

86. Purine-nucleoside phosphorylase (Adenosine), EC 2.4.2.1
   Adenosine + Phosphate ⇌ Adenine + Alpha-D-Ribose 1-phosphate  (cytosol)
   Genes: NP_765292.1

87. Purine-nucleoside phosphorylase (Deoxyadenosine), EC 2.4.2.1
   Deoxyadenosine + Phosphate ⇌ 2-Deoxy-D-ribose 1-phosphate + Adenine  (cytosol)
   Genes: NP_765292.1

88. Deoxyuridine phosphorylase, EC 2.4.2.1, 2.4.2.2, 2.4.2.3, 2.4.2.4
   Deoxyuridine + Phosphate ⇌ 2-Deoxy-D-ribose 1-phosphate + Uracil  (cytosol)
   Genes: NP_765290.1 or NP_765292.1

89. Phosphopentomutase 2 (deoxyribose), EC 5.4.2.7
   2-Deoxy-D-ribose 1-phosphate ⇌ 2-Deoxy-D-ribose 5-phosphate  (cytosol)
   Genes: NP_765289.1

90. Deoxyribose-phosphate aldolase, EC 4.1.2.4
   2-Deoxy-D-ribose 5-phosphate → Acetaldehyde + Glyceraldehyde 3-phosphate  (cytosol)
   Genes: NP_765291.1

91. Acetaldehyde dehydrogenase (acetylating), EC 1.2.1.10
   Acetaldehyde + CoA + NAD+ ⇌ Acetyl-CoA + H+ + NADH  (cytosol)
   Genes: NP_764061.1

92. Acetyl-CoA C-acetyltransferase, EC 2.3.1.9
   2 Acetyl-CoA ⇌ Acetoacetyl-CoA + CoA  (cytosol)
   Genes: NP_763901.1 or NP_765939.1

93. HMGCOASi, EC 2.3.3.10
   Acetoacetyl-CoA + Acetyl-CoA + H2O → CoA + H+ + Hydroxymethylglutaryl CoA  (cytosol)
   Genes: NP_765665.1

94. Acetyl-CoA C-acyltransferase (butanoyl-CoA) (r), EC 2.3.1.16, 2.3.1.9
   Acetyl-CoA + Butanoyl-CoA ⇌ 3-Oxohexanoyl-CoA + CoA  (cytosol)
   Genes: NP_763901.1 or NP_765939.1

95. Acetyl-CoA C-acyltransferase (hexanoyl-CoA) (r), EC 2.3.1.9
   Acetyl-CoA + Hexanoyl-CoA (n-C6:0CoA) ⇌ 3-Oxooctanoyl-CoA + CoA  (cytosol)
   Genes: NP_763901.1

96. Acetyl-CoA C-acyltransferase (octanoyl-CoA) (r), EC 2.3.1.16, 2.3.1.9
   Acetyl-CoA + Octanoyl-CoA (n-C8:0CoA) ⇌ 3-Oxodecanoyl-CoA + CoA  (cytosol)
   Genes: NP_763901.1

97. Acetyl-CoA C-acyltransferase (decanoyl-CoA) (r), EC 2.3.1.9
   Acetyl-CoA + Decanoyl-CoA (n-C10:0CoA) ⇌ 3-Oxododecanoyl-CoA + CoA  (cytosol)
   Genes: NP_763901.1

98. Acetyl-CoA C-acyltransferase (dodecanoyl-CoA) (r), EC 2.3.1.16, 2.3.1.9
   Acetyl-CoA + Dodecanoyl-CoA (n-C12:0CoA) ⇌ 3-Oxotetradecanoyl-CoA + CoA  (cytosol)
   Genes: NP_763901.1

99. Acetyl-CoA C-acyltransferase (tetradecanoyl-CoA) (r), EC 2.3.1.155, 2.3.1.16, 2.3.1.9
   Acetyl-CoA + Tetradecanoyl-CoA (n-C14:0CoA) ⇌ 3-Oxohexadecanoyl-CoA + CoA  (cytosol)
   Genes: NP_763901.1

100. Acetyl-CoA carboxylase, EC 6.4.1.2
   Acetyl-CoA + ATP + Bicarbonate → ADP + H+ + Malonyl-CoA + Phosphate  (cytosol)
   Genes: (NP_764762.1 and NP_764763.1 and NP_764930.1 and NP_764931.1) or (NP_764762.1 and NP_764844.1 and NP_764930.1 and NP_764931.1) or (NP_764763.1 and NP_764843.1 and NP_764930.1 and NP_764931.1) or (NP_764843.1 and NP_764844.1 and NP_764930.1 and NP_764931.1)

101. B-ketoacyl synthetase (octadecanoate), EC 2.3.1.41
   Acetyl-CoA + 23 H+ + 8 Malonyl-CoA + 16 NADPH → 8 CO2 + 9 CoA + 7 H2O + 16 NADP+ + Octadecanoate (n-C18:0)  (cytosol)
   Genes: (NP_763879.1 and NP_764267.1) or (NP_764232.1 and NP_764233.1) or (NP_763879.1 and NP_765252.1 and NP_863215.1)

102. Acyl-[acyl-carrier-protein] synthetase  (n-C18:0), EC 6.2.1.20
   Acyl carrier protein + ATP + Octadecanoate (n-C18:0) → AMP + Octadecanoyl-ACP (n-C18:0ACP) + Diphosphate + H+  (cytosol)
   Genes: NP_764462.1

103. Acyl-(acyl carrier protein):phosphate acyltransferase (C18:0)
   2 H+ + Octadecanoyl-ACP (n-C18:0ACP) + Phosphate → Acyl carrier protein + Octadecanoyl-phosphate (n-C18:0)  (cytosol)
   Genes: NP_764459.1 or NP_764462.1

104. Acyl-[acyl-carrier-protein] synthetase (n-C14:0), EC 6.2.1.20
   Acyl carrier protein + ATP + Tetradecanoate (n-C14:0) + 580 H+ → AMP + Myristoyl-ACP (n-C14:0ACP) + Diphosphate  (cytosol)
   Genes: NP_764462.1

105. Acyl-(acyl carrier protein):phosphate acyltransferase (C14:0)
   Myristoyl-ACP (n-C14:0ACP) + Phosphate → 579 H+ + Acyl carrier protein + Tetradecanoyl-phosphate (n-C14:0)  (cytosol)
   Genes: NP_764459.1 or NP_764462.1

106. Acyl-[acyl-carrier-protein] synthetase  (n-C14:1), EC 6.2.1.20
   Acyl carrier protein + ATP + Tetradecenoate (n-C14:1) → AMP + Diphosphate + Cis-tetradec-7-enoyl-[acyl-carrier protein] (n-C14:1) + H+  (cytosol)
   Genes: NP_764462.1

107. Acyl-(acyl carrier protein):phosphate acyltransferase (C14:1)
   2 H+ + Phosphate + Cis-tetradec-7-enoyl-[acyl-carrier protein] (n-C14:1) → Acyl carrier protein + Tetradecanoyl-phosphate (n-C14:1)  (cytosol)
   Genes: NP_764459.1 or NP_764462.1

108. Acyl-[acyl-carrier-protein] synthetase  (n-C16:0), EC 6.2.1.20
   Acyl carrier protein + ATP + Hexadecanoate (n-C16:0) → AMP + Palmitoyl-ACP (n-C16:0ACP) + Diphosphate + H+  (cytosol)
   Genes: NP_764462.1

109. Acyl-(acyl carrier protein):phosphate acyltransferase (C16:0)
   2 H+ + Palmitoyl-ACP (n-C16:0ACP) + Phosphate → Acyl carrier protein + Hexadecanoyl-phosphate (n-C16:0)  (cytosol)
   Genes: NP_764459.1 or NP_764462.1

110. Acyl-[acyl-carrier-protein] synthetase  (n-C16:1)
   Acyl carrier protein + ATP + Hexadecenoate (n-C16:1) → AMP + Cis-hexadec-9-enoyl-[acyl-carrier protein] (n-C16:1) + Diphosphate + H+  (cytosol)
   Genes: NP_764462.1

111. Acyl-(acyl carrier protein):phosphate acyltransferase (C16:1)
   2 H+ + Cis-hexadec-9-enoyl-[acyl-carrier protein] (n-C16:1) + Phosphate → Acyl carrier protein + Hexadecanoyl-phosphate (n-C16:1)  (cytosol)
   Genes: NP_764459.1 or NP_764462.1

112. Acyl-[acyl-carrier-protein] synthetase  (n-C18:1)
   Acyl carrier protein + ATP + Octadecenoate (n-C18:1) → AMP + Cis-octadec-11-enoyl-[acyl-carrier protein] (n-C18:1) + Diphosphate + H+  (cytosol)
   Genes: NP_764462.1

113. Acyl-(acyl carrier protein):phosphate acyltransferase (C18:1)
   2 H+ + Cis-octadec-11-enoyl-[acyl-carrier protein] (n-C18:1) + Phosphate → Acyl carrier protein + Octadecanoyl-phosphate (n-C18:1)  (cytosol)
   Genes: NP_764459.1 or NP_764462.1

114. Acyl-[acyl-carrier-protein] synthetase  (n-C12:0), EC 6.2.1.
   Acyl carrier protein + ATP + Dodecanoate (n-C12:0) → AMP + Dodecanoyl-ACP (n-C12:0ACP) + Diphosphate  (cytosol)
   Genes: NP_764462.1

115. Acyl-(acyl carrier protein):phosphate acyltransferase (C12:0)
   Dodecanoyl-ACP (n-C12:0ACP) + H+ + Phosphate → Acyl carrier protein + Dodecanoly-phosphate (n-C12:0)  (cytosol)
   Genes: NP_764459.1 or NP_764462.1

116. Acyl-[acyl-carrier-protein] synthetase  (n-C10:0), EC 6.2.1.20
   Acyl carrier protein + ATP + Decanoate (n-C10:0) + 580 H+ → AMP + Decanoyl-ACP (n-C10:0ACP) + Diphosphate  (cytosol)
   Genes: NP_764462.1

117. Acyl-[acyl-carrier-protein] synthetase  (n-C8:0), EC 6.2.1.
   Acyl carrier protein + ATP + Octanoate (n-C8:0) → AMP + Octanoyl-ACP (n-C8:0ACP) + Diphosphate  (cytosol)
   Genes: NP_764462.1

118. Acetyl-CoA ACP transacylase, EC 2.3.1.-, 2.3.1.179, 2.3.1.180, 2.3.1.38, 2.3.1.41, 2.3.1.85, 2.3.1.86
   Acyl carrier protein + Acetyl-CoA ⇌ Acetyl-ACP + CoA  (cytosol)
   Genes: NP_764232.1 or NP_764462.1

119. Beta-ketoacyl-ACP synthase, EC 2.3.1.-, 2.3.1.179, 2.3.1.180, 2.3.1.41, 2.3.1.85, 2.3.1.86
   Acetyl-ACP + 2 H+ + Malonyl-[acyl-carrier protein] → Acyl carrier protein + Acetoacetyl-ACP + CO2  (cytosol)
   Genes: NP_764232.1 and NP_764233.1

120. Malonyl-CoA-ACP transacylase, EC 2.3.1.-, 2.3.1.0, 2.3.1.39, 2.3.1.85, 2.3.1.86
   Acyl carrier protein + Malonyl-CoA + H+ ⇌ CoA + Malonyl-[acyl-carrier protein]  (cytosol)
   Genes: NP_764460.1 or NP_764462.1

121. Beta-ketoacyl-ACP synthase (2), EC 2.3.1.180
   Acetyl-CoA + 2 H+ + Malonyl-[acyl-carrier protein] → Acetoacetyl-ACP + CO2 + CoA  (cytosol)
   Genes: NP_764232.1 and NP_764233.1

122. 3-oxoacyl-[acyl-carrier-protein] reductase (n-C4:0), EC 1.1.1.100
   Acetoacetyl-ACP + 580 H+ + NADPH ⇌ (3R)-3-Hydroxyacyl-[acyl-carrier protein] + NADP+  (cytosol)
   Genes: NP_763715.1 or NP_763879.1 or NP_764512.1

123. 3-hydroxyacyl-[acyl-carrier-protein] dehydratase (n-C4:0), EC 4.2.1.58
   (3R)-3-Hydroxyacyl-[acyl-carrier protein] → But-2-enoyl-[acyl-carrier protein] + H2O  (cytosol)
   Genes: NP_765252.1

124. 3-hydroxy-myristoyl-ACP synthesis
   Dodecanoyl-ACP (n-C12:0ACP) + Malonyl-[acyl-carrier protein] + NADPH → (R)-3-Hydroxytetradecanoyl-[acyl-carrier protein] + Acyl carrier protein + CO2 + NADP+  (cytosol)
   Genes: (NP_764232.1 and NP_764233.1 and NP_764461.1) or (NP_764232.1 and NP_764233.1 and NP_765587.1) or (NP_764232.1 and NP_764233.1 and NP_765780.1)

125. 3-hydroxyacyl-[acyl-carrier-protein] dehydratase (n-C14:0), EC 2.3.1.-, 2.3.1.85, 2.3.1.86, 4.2.1.59, 4.2.1.61
   (R)-3-Hydroxytetradecanoyl-[acyl-carrier protein] + 582 H+ → H2O + Trans-Tetradec-2-enoyl-[acyl-carrier protein]  (cytosol)
   Genes: NP_765252.1

126. Malonyl-ACP decarboxylase, EC 2.3.1.-, 4.1.1.87
   Malonyl-[acyl-carrier protein] → Acetyl-ACP + CO2  (cytosol)
   Genes: NP_764233.1

127. Glycerol-3-phosphate acyltransferase (C12:0), EC 2.3.1.15
   Dodecanoyl-ACP (n-C12:0ACP) + Glycerol 3-phosphate → 1-dodecanoyl-sn-glycerol 3-phosphate + Acyl carrier protein  (cytosol)
   Genes: NP_764459.1 or NP_764462.1

128. Glycerol-3-phosphate acyltransferase (C18:1), EC 2.3.1.15
   Glycerol 3-phosphate + Cis-octadec-11-enoyl-[acyl-carrier protein] (n-C18:1) + 2 H+ → 1-octadec-11-enoyl-sn-glycerol 3-phosphate + Acyl carrier protein  (cytosol)
   Genes: NP_764459.1 or NP_764462.1 or NP_764590.1

129. Glycerol-3-phosphate acyltransferase (C16:1), EC 2.3.1.15
   Glycerol 3-phosphate + Cis-hexadec-9-enoyl-[acyl-carrier protein] (n-C16:1) + 2 H+ → 1-hexadec-9-enoyl-sn-glycerol 3-phosphate + Acyl carrier protein  (cytosol)
   Genes: NP_764459.1 or NP_764462.1 or NP_764590.1

130. Glycerol-3-phosphate acyltransferase (C16:0), EC 2.3.1.15
   Glycerol 3-phosphate + Palmitoyl-ACP (n-C16:0ACP) + H+ → 1-hexadecanoyl-sn-glycerol 3-phosphate + Acyl carrier protein  (cytosol)
   Genes: NP_764459.1 or NP_764462.1 or NP_764590.1

131. Glycerol-3-phosphate acyltransferase (C18:0), EC 2.3.1.15
   Glycerol 3-phosphate + Octadecanoyl-ACP (n-C18:0ACP) + H+ → 1-octadecanoyl-sn-glycerol 3-phosphate + Acyl carrier protein  (cytosol)
   Genes: NP_764459.1 or NP_764462.1 or NP_764590.1

132. B-ketoacyl synthetase (n-C18:1)
   Acetyl-CoA + 22 H+ + 8 Malonyl-CoA + 15 NADPH → 8 CO2 + 9 CoA + 7 H2O + 15 NADP+ + Octadecenoate (n-C18:1)  (cytosol)
   Genes: (NP_763879.1 and NP_764267.1) or (NP_764232.1 and NP_764233.1) or (NP_763879.1 and NP_765252.1 and NP_863215.1)

133. B-ketoacyl synthetase (n-C14:0), EC 2.3.1.41
   Acetyl-CoA + 17 H+ + 6 Malonyl-CoA + 12 NADPH → 6 CO2 + 7 CoA + 5 H2O + 12 NADP+ + Tetradecanoate (n-C14:0)  (cytosol)
   Genes: (NP_763879.1 and NP_764267.1) or (NP_764232.1 and NP_764233.1) or (NP_763879.1 and NP_765252.1 and NP_863215.1)

Subsystem: sep01100